Pathway figure: Simplified schematic representation of the apoptosis pathway in mammals and Drosophila
Paper: The Adenomatous Polyposis Coli Tumor Suppressor and Wnt signaling in the Regulation of Apoptosis. Hassina Benchabane, et al. Adv Exp Med Biol. ;656:75-84. PMC3066060, F2
Possible Homo sapiens genes, matched automatically to the figure's text: BAX, DIABLO, FAS, FADD

Caption: Simplified schematic representation of the apoptosis pathway in mammals and Drosophila. The Drosophila proteins are boxed in grey. The extrinsic pathway is boxed in green.
